Disease: CTE
Species: Homo sapiens
Database: PhosphoSitePlus disease-associated sites

Proteins with increased modification (1):
- MAPT (microtubule associated protein tau): T231-p increased (colocalization of pT175 tau with the active pGSK3B); T175-p increased (colocalization of pT175 tau with the active pGSK3B); T175-p increased (CTE with ALS); T231-p increased (CTE with ALS); PMID 29298849
